Curated chemical-gene interactions, Comparative Toxicogenomics Database
Organism: Danio rerio

The compound results in increased expression of mRNA:
- baxa, casp3a, jun, tp53 (PMID 21710505)

Compound: aphantoxin (MeSH C034321)
